Pla2g2e (MGI:MGI:1349660)
Organism: Mus musculus
Type: Gene Ontology causal activity model

Annotated activities:
- Pla2g2e acts causally upstream of or within low-density lipoprotein particle remodeling [mutant phenotype: PMID 24910243]